A human signalling or metabolic network element (an asterisk marks a variant)

Definition
OAS -> 2-5A -> RNASEL

Steps
1) OAS (OAS1, OAS2, OAS3) leads to 2-5A.
2) 2-5A activates RNASEL.

Metabolites
* 2-5A (C20935)

Genes
* OAS1; 2'-5'-oligoadenylate synthetase 1 (GeneID 4938)
* OAS2; 2'-5'-oligoadenylate synthetase 2 (GeneID 4939)
* OAS3; 2'-5'-oligoadenylate synthetase 3 (GeneID 4940)
* RNASEL; ribonuclease L (GeneID 6041)

The network described above: Oligoadenylate synthetase (OAS)/RNase L pathway
KEGG network element N00515, Homo sapiens
Type: Reference

Network maps
* NLR signaling (nt06521)
* Hepatocellular carcinoma (nt06263)
* Hepatitis C virus (HCV) (nt06163)
* Influenza A virus (IAV) (nt06170)
* Herpes simplex virus 1 (HSV-1) (nt06168)

Pathways
* NOD-like receptor signaling pathway (hsa04621)

References
* Silverman RH. Viral encounters with 2',5'-oligoadenylate synthetase and RNase L during the interferon antiviral response. J Virol 81:12720-9 (2007) doi:10.1128/JVI.01471-07
* Han JQ and Barton DJ. Activation and evasion of the antiviral 2'-5' oligoadenylate synthetase/ribonuclease L pathway by hepatitis C virus mRNA. RNA 8:512-25 (2002) doi:10.1017/S1355838202020617
